MNXR133847: D-alanine--D-alanine ligase

Reaction: D-alanine (MNXM1105731) + D-2-aminopentanoic acid (MNXM11261) + ATP (MNXM3) = D-Alanyl-D-norvaline (MNXM167538) + ADP (MNXM40333) + phosphate (MNXM9)
Not balanced or not checked.
Compounds:
- D-alanine (MNXM1105731; chebi:57416), C3H7NO2, charge 0, SMILES C[C@@H]([NH3+])C(=O)[O-]
- D-2-aminopentanoic acid (MNXM11261; chebi:28804), C5H11NO2, charge 0, SMILES CCC[C@@H](N)C(=O)O
- ATP (MNXM3; chebi:30616), C10H12N5O13P3, charge -4, SMILES NC1=NC=NC2=C1N=CN2[C@@H]1O[C@H](COP(=O)([O-])OP(=O)([O-])OP(=O)([O-])[O-])[C@@H](O)[C@H]1O
- D-Alanyl-D-norvaline (MNXM167538; sabiorkM:23460)
- ADP (MNXM40333; chebi:456216), C10H12N5O10P2, charge -3, SMILES NC1=NC=NC2=C1N=CN2[C@@H]1O[C@H](COP(=O)([O-])OP(=O)([O-])[O-])[C@@H](O)[C@H]1O
- phosphate (MNXM9; chebi:43474), HO4P, charge -2, SMILES [H]OP(=O)([O-])[O-]
EC numbers: 6.3.2.4 (D-alanine--D-alanine ligase)

The same reaction in each source database:
- SABIO-RK 9619: ATP + D-Alanine + D-Norvaline = ADP + Phosphate + D-Alanyl-D-norvaline
